Curated chemical-gene interactions, Comparative Toxicogenomics Database
Organism: Mus musculus

The compound results in increased expression of protein:
- Irak3 (PMID 16263713)

The compound results in increased activity of protein:
- Mmp9 (PMID 11839551)

Compound: Mannans (MeSH D008351)
